Organism: Mus musculus

Ligands in cell-cell communication lists:
1. Ctnnb1 (Catenin beta-1): listed by Ding 2016

Receptor: Chuk
Protein name: Inhibitor of nuclear factor kappa-B kinase subunit alpha